Curated chemical-gene interactions, Comparative Toxicogenomics Database
Organism: Homo sapiens

The compound binds to protein:
- CAT (PMID 10382262)

Interactions in context:
- 4-aminobenzhydrazide inhibits the reaction [[MPO protein results in increased oxidation of dibromoacetonitrile] which results in increased chemical synthesis of the compound] (PMID 25614581)
- Acetylcysteine promotes the reaction [[MPO protein results in increased oxidation of dibromoacetonitrile] which results in increased chemical synthesis of the compound] (PMID 25614581)
- Cysteine promotes the reaction [[MPO protein results in increased oxidation of dibromoacetonitrile] which results in increased chemical synthesis of the compound] (PMID 25614581)
- Glutathione promotes the reaction [[MPO protein results in increased oxidation of dibromoacetonitrile] which results in increased chemical synthesis of the compound] (PMID 25614581)
- Hydrogen Peroxide promotes the reaction [[MPO protein results in increased oxidation of dibromoacetonitrile] which results in increased chemical synthesis of the compound] (PMID 25614581)
- Indomethacin inhibits the reaction [[MPO protein results in increased oxidation of dibromoacetonitrile] which results in increased chemical synthesis of the compound] (PMID 25614581)
- [MPO protein results in increased oxidation of dibromoacetonitrile] which results in increased chemical synthesis of the compound (PMID 25614581)
- Penicillamine promotes the reaction [[MPO protein results in increased oxidation of dibromoacetonitrile] which results in increased chemical synthesis of the compound] (PMID 25614581)
- Potassium Chloride promotes the reaction [[MPO protein results in increased oxidation of dibromoacetonitrile] which results in increased chemical synthesis of the compound] (PMID 25614581)
- Sodium Azide inhibits the reaction [[MPO protein results in increased oxidation of dibromoacetonitrile] which results in increased chemical synthesis of the compound] (PMID 25614581)
- Sodium Hypochlorite promotes the reaction [[MPO protein results in increased oxidation of dibromoacetonitrile] which results in increased chemical synthesis of the compound] (PMID 25614581)

Effects on cell and tissue processes:
- the compound results in increased cell death, in Hep G2 Cells (PMID 26243445)

Compound: Cyanides (MeSH D003486)
